ELOA3BP (Homo sapiens): relations recorded in Comparative Toxicogenomics Database

ELOA3BP is affected by Resveratrol [PMID 23557933]; benzo[a]pyrene [PMID 27901495]; cadmium dichloride [PMID 21457566]; methylisothiazolinone [PMID 31629900]; sunitinib [PMID 31533062]; valproic acid [PMID 29154799].